KIP2 (SGD:S000006076)
Organism: Saccharomyces cerevisiae S288C
Type: Gene Ontology causal activity model

Annotated activities:
- KIP2 acts in negative regulation of microtubule depolymerization [PMID 9693366]
- KIP2 acts in microtubule-based movement [PMID 31490122]
- KIP2 acts in nuclear migration along microtubule [PMID 9693366]
- KIP2 has plus-end-directed microtubule motor activity [PMID 15177030]
Other statements:
- KIP2 (located in cortical microtubule plus-end) [PMID 18411245]
- KIP2 (located in cytoplasmic microtubule) [PMID 9693366]
- KIP2 (located in mitochondrion) [PMID 16823961]
- KIP2 (located in spindle pole body) [PMID 31490122]
- KIP2 (part of kinesin complex) [PMID 9153752]